# Serine/threonine-protein phosphatase PP2A variant 3
Organism: Saccharomyces cerevisiae S288C
Complex Portal accession: CPX-1859
Also called: Serine/threonine-protein phosphatase 2A; Protein phosphatase 2A; Serine/threonine-protein phosphatase PP2A; Protein phosphatase PP2A
Assembly: Heterotrimer

A serine/threonine phosphatase, the activity of the catalytic subunit of which is highly regulated by members of a family of regulatory subunits, which determine the substrate specificity, (sub)cellular localization and catalytic activity of the PP2A holoenzymes. The catalytic subunits are subject to two types of post-translational modification, phosphorylation and methylation, which are also thought to be important regulatory devices.

Gene Ontology: protein phosphatase type 2A complex (GO:0000159); protein serine/threonine phosphatase activity (GO:0004722)

Components:
1. manganese(2+) (CHEBI:29035), 2 copies
2. PPH22 (Serine/threonine-protein phosphatase PP2A-2 catalytic subunit, UniProt P23595), 1 copy
3. TPD3 (Protein phosphatase PP2A regulatory subunit A, UniProt P31383), 1 copy
4. CDC55 (Protein phosphatase PP2A regulatory subunit B, UniProt Q00362), 1 copy

EC: 3.1.3.16
Rhea reactions: RHEA:20629, RHEA:47004
Evidence: physical interaction evidence used in manual assertion (ECO:0000353); intact:EBI-2271279
References: PMID 10329624